Increased, intracellular serotonin
Key event 1398, AOP-Wiki

Level of organisation: Cellular
Upstream events: Increased, serotonin transporter activity
Downstream events: Increased, packaged serotonin

Part of:
- Serotonin transporter activation to seizure (AOP 223, as key event)
- Serotonin transporter activation to depression (AOP 224, as key event)
- Serotonin transporter activation to agitation (AOP 225, as key event)